Protein: cas9
Species: bacteria
Database: PhosphoSitePlus regulatory sites
Protein type: EC 3.1.-.-
UniProt: Q99ZW2

Modified sites with a known effect (1):
- K848 sumoylation: IVPQSFLkDDSIDNK | domain HNH_4 | function: protein stabilization; molecular association, regulation | other binding: DNA (induced) | PMID 35022246
